Riboflavin biosynthesis in Erwinia tasmaniensis (strain DSM 17950 / CFBP 7177 / CIP 109463 / NCPPB 4357 / Et1/99)

Class: Cofactor biosynthesis

Sub-pathway: 2-hydroxy-3-oxobutyl phosphate from D-ribulose 5-phosphate
Step 1 of 1: 3,4-dihydroxy-2-butanone 4-phosphate synthase, gene ribB (ETA_04280), UniProt B2VGK1, EC 4.1.99.12
  D-ribulose 5-phosphate = (2S)-2-hydroxy-3-oxobutyl phosphate + formate + H(+) [RHEA:18457]
  Cofactors: Mg(2+), Mn(2+)
  Evidence for the pathway: by sequence model

Sub-pathway: riboflavin from 2-hydroxy-3-oxobutyl phosphate and 5-amino-6-(D-ribitylamino)uracil
Step 1 of 2: 6,7-dimethyl-8-ribityllumazine synthase, gene ribH (ETA_25310), UniProt B2VHS9, EC 2.5.1.78
  (2S)-2-hydroxy-3-oxobutyl phosphate + 5-amino-6-(D-ribitylamino)uracil = 6,7-dimethyl-8-(1-D-ribityl)lumazine + phosphate + 2 H2O + H(+) [RHEA:26152]
  Evidence for the pathway: by sequence model
